Curated chemical-gene interactions, Comparative Toxicogenomics Database (part 2 of 2)
Organism: Mus musculus

- [Zidovudine co-treated with the compound co-treated with Saquinavir] results in increased expression of LY6I mRNA (PMID 16931933)
- [Zidovudine co-treated with the compound] results in increased expression of LY6I mRNA (PMID 16931933)
- [Zidovudine co-treated with the compound co-treated with Indinavir] results in decreased expression of MCP mRNA (PMID 16931933)
- [Zidovudine co-treated with the compound co-treated with Saquinavir] results in decreased expression of MCP mRNA (PMID 16931933)
- [Zidovudine co-treated with the compound] results in decreased expression of MCP mRNA (PMID 16931933)
- [Stavudine co-treated with the compound co-treated with Indinavir] results in increased expression of ME1 mRNA (PMID 11741158)
- [Stavudine co-treated with the compound co-treated with Nelfinavir] results in decreased expression of ME1 mRNA (PMID 11741158)
- [Stavudine co-treated with the compound] results in increased expression of ME1 mRNA (PMID 11741158)
- [Zidovudine co-treated with the compound] affects the expression of ME1 mRNA (PMID 11741158)
- [Zidovudine co-treated with the compound co-treated with Indinavir] results in increased expression of ME1 mRNA (PMID 11741158)
- [Zidovudine co-treated with the compound] results in increased expression of MFN1 mRNA (PMID 18313992)
- [Zidovudine co-treated with the compound] results in increased expression of MFN2 mRNA (PMID 18313992)
- [Zidovudine co-treated with the compound co-treated with Indinavir] results in increased expression of MGAT4C mRNA (PMID 16931933)
- [Zidovudine co-treated with the compound co-treated with Saquinavir] results in increased expression of MGAT4C mRNA (PMID 16931933)
- [Zidovudine co-treated with the compound] results in increased expression of MGAT4C mRNA (PMID 16931933)
- [Zidovudine co-treated with the compound co-treated with Indinavir] results in decreased expression of MRAP mRNA (PMID 16931933)
- [Zidovudine co-treated with the compound co-treated with Saquinavir] results in decreased expression of MRAP mRNA (PMID 16931933)
- [Zidovudine co-treated with the compound co-treated with Indinavir] results in increased expression of MYOD1 mRNA (PMID 16931933)
- [Zidovudine co-treated with the compound co-treated with Saquinavir] results in increased expression of MYOD1 mRNA (PMID 16931933)
- [Zidovudine co-treated with the compound] results in increased expression of MYOD1 mRNA (PMID 16931933)
- [Zidovudine co-treated with the compound co-treated with Indinavir] results in increased expression of NAP1L5 mRNA (PMID 16931933)
- [Zidovudine co-treated with the compound co-treated with Saquinavir] results in increased expression of NAP1L5 mRNA (PMID 16931933)
- [Zidovudine co-treated with the compound] results in increased expression of NAP1L5 mRNA (PMID 16931933)
- [Zidovudine co-treated with the compound] results in decreased expression of ND2 mRNA (PMID 18313992)
- [Zidovudine co-treated with the compound] results in decreased expression of ND5 mRNA (PMID 17526437, 18313992)
- [Zidovudine co-treated with the compound] results in increased expression of NDUFAB1 mRNA (PMID 18313992)
- [Zidovudine co-treated with the compound] results in increased expression of NDUFAF1 mRNA (PMID 18313992)
- [Zidovudine co-treated with the compound] results in decreased expression of NDUFB3 mRNA (PMID 18313992)
- [Zidovudine co-treated with the compound] results in decreased expression of NDUFB5 mRNA (PMID 18313992)
- [Zidovudine co-treated with the compound] results in increased expression of NDUFB9 mRNA (PMID 18313992)
- [Zidovudine co-treated with the compound] results in increased expression of NDUFC1 mRNA (PMID 18313992)
- [Zidovudine co-treated with the compound] results in increased expression of NDUFS1 mRNA (PMID 18313992)
- [Zidovudine co-treated with the compound co-treated with Indinavir] results in decreased expression of NOCT mRNA (PMID 16931933)
- [Zidovudine co-treated with the compound co-treated with Saquinavir] results in decreased expression of NOCT mRNA (PMID 16931933)
- [Zidovudine co-treated with the compound] results in decreased expression of NOCT mRNA (PMID 16931933)
- [Zidovudine co-treated with the compound co-treated with Indinavir] results in increased expression of NPPA mRNA (PMID 11706060)
- [Zidovudine co-treated with the compound co-treated with Indinavir] results in increased expression of NUP210 mRNA (PMID 16931933)
- [Zidovudine co-treated with the compound co-treated with Saquinavir] results in increased expression of NUP210 mRNA (PMID 16931933)
- [Zidovudine co-treated with the compound] results in increased expression of NUP210 mRNA (PMID 16931933)
- [Zidovudine co-treated with the compound] results in increased expression of NXNL2 mRNA (PMID 16931933)
- [Zidovudine co-treated with the compound co-treated with Indinavir] results in increased expression of OAZ3 mRNA (PMID 16931933)
- [Zidovudine co-treated with the compound co-treated with Saquinavir] results in increased expression of OAZ3 mRNA (PMID 16931933)
- [Zidovudine co-treated with the compound] results in increased expression of OPA1 mRNA (PMID 18313992)
- [Zidovudine co-treated with the compound] results in increased expression of OPRL1 mRNA (PMID 16931933)
- [Zidovudine co-treated with the compound co-treated with Indinavir] results in increased expression of OR8G37 mRNA (PMID 16931933)
- [Zidovudine co-treated with the compound co-treated with Saquinavir] results in increased expression of OR8G37 mRNA (PMID 16931933)
- [Zidovudine co-treated with the compound] results in increased expression of OR8G37 mRNA (PMID 16931933)
- [Zidovudine co-treated with the compound co-treated with Indinavir] results in increased expression of PCDH15 mRNA (PMID 16931933)
- [Zidovudine co-treated with the compound co-treated with Saquinavir] results in increased expression of PCDH15 mRNA (PMID 16931933)
- [Zidovudine co-treated with the compound] results in increased expression of PCDH15 mRNA (PMID 16931933)
- [Zidovudine co-treated with the compound co-treated with Indinavir] results in decreased expression of PFKFB3 mRNA (PMID 16931933)
- [Zidovudine co-treated with the compound co-treated with Saquinavir] results in decreased expression of PFKFB3 mRNA (PMID 16931933)
- [Zidovudine co-treated with the compound] results in increased expression of PGAP6 mRNA (PMID 16931933)
- [Zidovudine co-treated with the compound co-treated with Indinavir] results in decreased expression of PHF6 mRNA (PMID 16931933)
- [Zidovudine co-treated with the compound co-treated with Saquinavir] results in decreased expression of PHF6 mRNA (PMID 16931933)
- [Zidovudine co-treated with the compound] results in decreased expression of PHF6 mRNA (PMID 16931933)
- [Zidovudine co-treated with the compound co-treated with Indinavir] results in increased expression of PIDD1 mRNA (PMID 16931933)
- [Zidovudine co-treated with the compound co-treated with Saquinavir] results in increased expression of PIDD1 mRNA (PMID 16931933)
- [Zidovudine co-treated with the compound co-treated with Indinavir] results in increased expression of PIWIL2 mRNA (PMID 16931933)
- [Zidovudine co-treated with the compound co-treated with Saquinavir] results in increased expression of PIWIL2 mRNA (PMID 16931933)
- [Zidovudine co-treated with the compound] results in increased expression of PIWIL2 mRNA (PMID 16931933)
- [Zidovudine co-treated with the compound co-treated with Indinavir] results in decreased expression of POU5F1 mRNA (PMID 16931933)
- [Zidovudine co-treated with the compound co-treated with Saquinavir] results in decreased expression of POU5F1 mRNA (PMID 16931933)
- [Zidovudine co-treated with the compound] results in decreased expression of POU5F1 mRNA (PMID 16931933)
- [Zidovudine co-treated with the compound co-treated with Indinavir] results in increased expression of PPN mRNA (PMID 16931933)
- [Zidovudine co-treated with the compound co-treated with Saquinavir] results in increased expression of PPN mRNA (PMID 16931933)
- [Zidovudine co-treated with the compound co-treated with Indinavir] results in increased expression of PRDM1 mRNA (PMID 16931933)
- [Zidovudine co-treated with the compound co-treated with Saquinavir] results in increased expression of PRDM1 mRNA (PMID 16931933)
- [Zidovudine co-treated with the compound co-treated with Indinavir] results in increased expression of PRL2C2 mRNA (PMID 16931933)
- [Zidovudine co-treated with the compound co-treated with Saquinavir] results in increased expression of PRL2C2 mRNA (PMID 16931933)
- [Zidovudine co-treated with the compound co-treated with Indinavir] results in increased expression of PRL2C3 mRNA (PMID 16931933)
- [Zidovudine co-treated with the compound co-treated with Saquinavir] results in increased expression of PRL2C3 mRNA (PMID 16931933)
- [Zidovudine co-treated with the compound co-treated with Indinavir] results in increased expression of PRL2C4 mRNA (PMID 16931933)
- [Zidovudine co-treated with the compound co-treated with Saquinavir] results in increased expression of PRL2C4 mRNA (PMID 16931933)
- [Zidovudine co-treated with the compound co-treated with Indinavir] results in decreased expression of REEP6 mRNA (PMID 16931933)
- [Zidovudine co-treated with the compound co-treated with Saquinavir] results in decreased expression of REEP6 mRNA (PMID 16931933)
- [Zidovudine co-treated with the compound] results in decreased expression of REEP6 mRNA (PMID 16931933)
- [Zidovudine co-treated with the compound co-treated with Indinavir] results in increased expression of RNF151 mRNA (PMID 16931933)
- [Zidovudine co-treated with the compound co-treated with Saquinavir] results in increased expression of RNF151 mRNA (PMID 16931933)
- [Zidovudine co-treated with the compound] results in increased expression of RNF151 mRNA (PMID 16931933)
- [Zidovudine co-treated with the compound co-treated with Indinavir] results in decreased expression of RPAIN mRNA (PMID 16931933)
- [Zidovudine co-treated with the compound co-treated with Saquinavir] results in decreased expression of RPAIN mRNA (PMID 16931933)
- [Zidovudine co-treated with the compound] results in decreased expression of RPAIN mRNA (PMID 16931933)
- [Zidovudine co-treated with the compound co-treated with Indinavir] results in decreased expression of S100A8 mRNA (PMID 16931933)
- [Zidovudine co-treated with the compound co-treated with Saquinavir] results in decreased expression of S100A8 mRNA (PMID 16931933)
- [Zidovudine co-treated with the compound] results in decreased expression of SDHB mRNA (PMID 18313992)
- [Zidovudine co-treated with the compound] results in decreased expression of SERINC1 mRNA (PMID 16931933)
- [Zidovudine co-treated with the compound co-treated with Indinavir] results in increased expression of SERPINA1A mRNA (PMID 16931933)
- [Zidovudine co-treated with the compound co-treated with Saquinavir] results in increased expression of SERPINA1A mRNA (PMID 16931933)
- [Zidovudine co-treated with the compound] results in increased expression of SERPINA1A mRNA (PMID 16931933)
- [Zidovudine co-treated with the compound] results in increased expression of SFXN1 mRNA (PMID 18313992)
- [Zidovudine co-treated with the compound] results in increased expression of SFXN2 mRNA (PMID 18313992)
- [Zidovudine co-treated with the compound] results in increased expression of SFXN4 mRNA (PMID 18313992)
- [Zidovudine co-treated with the compound] results in increased expression of SGPP1 mRNA (PMID 18313992)
- [Zidovudine co-treated with the compound] results in decreased expression of SLC25A12 mRNA (PMID 18313992)
- [Zidovudine co-treated with the compound] results in increased expression of SLC25A15 mRNA (PMID 18313992)
- [Zidovudine co-treated with the compound] results in decreased expression of SLC25A19 mRNA (PMID 18313992)
- [Zidovudine co-treated with the compound] results in decreased expression of SLC25A2 mRNA (PMID 18313992)
- [Zidovudine co-treated with the compound] results in increased expression of SLC25A20 mRNA (PMID 18313992)
- [Zidovudine co-treated with the compound] results in increased expression of SLC25A29 mRNA (PMID 18313992)
- [Zidovudine co-treated with the compound] results in decreased expression of SLC25A3 mRNA (PMID 18313992)
- [Zidovudine co-treated with the compound] results in increased expression of SLC25A4 mRNA (PMID 18313992)
- [Zidovudine co-treated with the compound] results in increased expression of SLC40A1 mRNA (PMID 18313992)
- [Zidovudine co-treated with the compound co-treated with Indinavir] results in increased expression of SPINK5 mRNA (PMID 16931933)
- [Zidovudine co-treated with the compound co-treated with Saquinavir] results in increased expression of SPINK5 mRNA (PMID 16931933)
- [Zidovudine co-treated with the compound] results in increased expression of SPINK5 mRNA (PMID 16931933)
- [Zidovudine co-treated with the compound] results in decreased expression of STAR mRNA (PMID 18313992)
- [Zidovudine co-treated with the compound] results in increased expression of SUB1 mRNA (PMID 16931933)
- [Zidovudine co-treated with the compound co-treated with Indinavir] results in increased expression of SVAL2 mRNA (PMID 16931933)
- [Zidovudine co-treated with the compound co-treated with Saquinavir] results in increased expression of SVAL2 mRNA (PMID 16931933)
- [Zidovudine co-treated with the compound] results in increased expression of SVAL2 mRNA (PMID 16931933)
- [Zidovudine co-treated with the compound] results in increased expression of TIMM17B mRNA (PMID 18313992)
- [Zidovudine co-treated with the compound] results in increased expression of TIMM23 mRNA (PMID 18313992)
- [Zidovudine co-treated with the compound co-treated with Indinavir] results in increased expression of TIMP2 mRNA (PMID 16931933)
- [Zidovudine co-treated with the compound co-treated with Saquinavir] results in increased expression of TIMP2 mRNA (PMID 16931933)
- [Zidovudine co-treated with the compound] results in increased expression of TIMP2 mRNA (PMID 16931933)
- [Zidovudine co-treated with the compound] results in increased expression of TK2 mRNA (PMID 18313992)
- [Zidovudine co-treated with the compound co-treated with Indinavir] results in increased expression of TRIM42 mRNA (PMID 16931933)
- [Zidovudine co-treated with the compound co-treated with Saquinavir] results in increased expression of TRIM42 mRNA (PMID 16931933)
- [Zidovudine co-treated with the compound] results in increased expression of TRIM42 mRNA (PMID 16931933)
- [Zidovudine co-treated with the compound] results in decreased expression of TWNK mRNA (PMID 18313992)
- [Zidovudine co-treated with the compound] results in increased expression of UQCRB mRNA (PMID 18313992)
- [Zidovudine co-treated with the compound] results in increased expression of UQCRC1 mRNA (PMID 17526437, 18313992)
- [Zidovudine co-treated with the compound] results in decreased expression of UQCRC2 mRNA (PMID 18313992)
- [Zidovudine co-treated with the compound] results in decreased expression of VDAC1 mRNA (PMID 18313992)
- [Zidovudine co-treated with the compound] results in decreased expression of VDR mRNA (PMID 11741158)
- [Zidovudine co-treated with the compound] results in decreased expression of VPS4B mRNA (PMID 16931933)
- [Zidovudine co-treated with the compound co-treated with Indinavir] results in increased expression of WNT10A mRNA (PMID 16931933)
- [Zidovudine co-treated with the compound co-treated with Saquinavir] results in increased expression of WNT10A mRNA (PMID 16931933)

Compound: Lamivudine (MeSH D019259)
